Organism: Bacteroides ovatus ATCC 8483
Source: RegPrecise 3
Regulator type: Transcription factor
Regulation mode: activator
Size: 5 genes in 1 operons
Method: comparative genomics reconstruction; positions are relative to the first gene's start codon

Regulated operons:
Operon rhaB-rhaA-rhaT-rhaD-rhaO
  Site: TCAAAAT-(14)-TCAAAAT at -107 (score 8.1)
  rhaB (BACOVA_03601): Rhamnulokinase (EC 2.7.1.5)
  rhaA (BACOVA_03602): L-rhamnose isomerase (EC 5.3.1.14)
  rhaT (BACOVA_03603): L-rhamnose-proton symporter
  rhaD (BACOVA_03604): Rhamnulose-1-phosphate aldolase (EC 4.1.2.19)
  rhaO (BACOVA_03605): Lactaldehyde reductase (EC 1.1.1.77)

Regulon: RhaR regulon
Biological process: Rhamnose utilization
Effector: Rhamnose
Regulator family: AraC
Regulator locus tag: BACOVA_03606
Regulog: RhaR - Bacteroidaceae
